Organism: Homo sapiens
Category: Drug Action

## Compounds and other labels in the diagram
Deferasirox

Pathway: Deferasirox Drug Metabolism Action Pathway (PW145476)